Organism: Geotalea uraniireducens (strain Rf4) (Geobacter uraniireducens)

Member: Bifunctional protein GlmU, gene glmU (Gura_0122), UniProt A5GDL4, EC 2.7.7.23, 2.3.1.157
  alpha-D-glucosamine 1-phosphate + acetyl-CoA = N-acetyl-alpha-D-glucosamine 1-phosphate + CoA + H(+) [RHEA:13725]
  N-acetyl-alpha-D-glucosamine 1-phosphate + UTP + H(+) = UDP-N-acetyl-alpha-D-glucosamine + diphosphate [RHEA:13509]
  Cofactors: Mg(2+)
  Location: Cytoplasm
  Function: Catalyzes the last two sequential reactions in the de novo biosynthetic pathway for UDP-N-acetylglucosamine (UDP-GlcNAc). The C-terminal domain catalyzes the transfer of acetyl group from acetyl coenzyme A to glucosamine-1-phosphate (GlcN-1-P) to produce N-acetylglucosamine-1-phosphate (GlcNAc-1-P), which is converted into UDP-GlcNAc by the transfer of uridine 5-monophosphate (from uridine 5-triphosphate), a reaction catalyzed by the N-terminal domain.
  Evidence for the pathway: by sequence model

Pathway: LPS lipid A biosynthesis (bacterial outer membrane biogenesis) in Geotalea uraniireducens (strain Rf4) (Geobacter uraniireducens).
